Curated chemical-gene interactions, Comparative Toxicogenomics Database
Organism: Rattus norvegicus

Effects on cell and tissue processes:
- the compound results in decreased cholesterol biosynthetic process, in Lens, Crystalline, Cells, Cultured (PMID 34890705)
- [the compound results in decreased cholesterol biosynthetic process] which results in decreased abundance of Cholesterol, in Lens, Crystalline, Cells, Cultured (PMID 34890705)

Compound: Econazole (MeSH D004464)
